LINC02511 (Homo sapiens): relations recorded in Comparative Toxicogenomics Database

LINC02511 is affected by aflatoxin B1 [PMID 30157460]; benzo[e]pyrene [PMID 30157460]; methapyrilene [PMID 30157460].